Pathway: selenocysteinyl-tRNA(Sec) biosynthesis
Organism: Thiobacillus denitrificans (strain ATCC 25259 / T1)

Class: Aminoacyl-tRNA biosynthesis

Sub-pathway: L-seryl-tRNA(Sec) from L-serine and tRNA(Sec)
Step 1 of 1: Serine--tRNA ligase, gene serS (Tbd_1229), UniProt Q3SJH9, EC 6.1.1.11
  tRNA(Ser) + L-serine + ATP = L-seryl-tRNA(Ser) + AMP + diphosphate + H(+) [RHEA:12292]
  tRNA(Sec) + L-serine + ATP = L-seryl-tRNA(Sec) + AMP + diphosphate + H(+) [RHEA:42580]
  Location: Cytoplasm
  Evidence for the pathway: by sequence model
